SynGO synapse annotation of Nectin3
Organism: Mus musculus
Type: Gene Ontology causal activity model
Rationale: NECTIN3 was seen at the postsynaptic sides of puncta adherentia junctions between the mossy fiber terminals and dendrites of pyramidal cells. NECTIN3 was enriched in postsynaptic density fractions. 2/1/2018 Pim - Literal: "Immunoelectron microscopic analysis revealed that ~90% of the immunogold particles detected with the anti-nectin-1 and anti-nectin-3 Abs that were raised against the cytoplasmic domains of nectin-1α and -3α, respectively, were concentrated in an asymmetrical manner on the plasma membranes of the mossy fiber terminals (presynaptic side) and dendrites (postsynaptic side) of pyramidal cells, respectively, at puncta adherentia junctions (Fig. 2, A and B)." - Based on the known transmembrane topology of the protein, the "integral component of ... membrane" term was chosen.. Experimental description: Figure legend Figure 2. Adult mouse hippocampal sections were singly stained.
Gene products: Nectin3

Annotated activities:
1. activity of Nectin3 [PMID 11827984]
   occurs in: postsynaptic density membrane (part of hippocampal mossy fiber to CA3 synapse) [PMID 11827984]